Curated chemical-gene interactions, Comparative Toxicogenomics Database
Organism: Rattus norvegicus

Interactions in context:
- the compound inhibits the reaction [CRH protein inhibits the reaction [CGB3 protein results in increased chemical synthesis of Cyclic AMP]] (PMID 2153673)
- the compound inhibits the reaction [Tetradecanoylphorbol Acetate inhibits the reaction [CGB3 protein results in increased chemical synthesis of Cyclic AMP]] (PMID 2153673)
- the compound inhibits the reaction [Calcimycin promotes the reaction [Dexamethasone results in increased activity of TAT protein]] (PMID 9398635)
- the compound inhibits the reaction [Tetradecanoylphorbol Acetate promotes the reaction [Dexamethasone results in increased activity of TAT protein]] (PMID 9398635)
- the compound inhibits the reaction [Ursodeoxycholic Acid promotes the reaction [Dexamethasone results in increased activity of TAT protein]] (PMID 9398635)

Effects on cell and tissue processes:
- [Indomethacin affects amine metabolic process] which results in increased abundance of the compound, in Serum (PMID 36868495)
- [the compound co-treated with 1-(5-Isoquinolinesulfonyl)-2-Methylpiperazine] inhibits the reaction [Lithium inhibits the reaction [Pilocarpine results in decreased chemical synaptic transmission]], in Hippocampus (PMID 2175856)
- [Acetaminophen affects lipid metabolic process] which results in increased abundance of the compound, in Plasma (PMID 32479839)
- [bromobenzene affects lipid metabolic process] which results in increased abundance of the compound, in Plasma (PMID 32479839)
- [Sodium Fluoride affects metabolic process] which results in decreased abundance of the compound analog, in Serum (PMID 34089294)
- the compound inhibits the reaction [Resveratrol affects negative regulation of cell death], in Myocytes, Cardiac, Cells, Cultured (PMID 23284668)
- the compound results in decreased P-type calcium transporter activity, in Leukocytes, Membranes (PMID 9826030)
- [Cisplatin affects regulation of metabolic process] which results in increased abundance of the compound, in Kidney (PMID 31926187)
- [triptolide affects sphingolipid metabolic process] which results in decreased abundance of the compound, in Kidney (PMID 32519852)
- [colistinmethanesulfonic acid affects sphingosine metabolic process] which results in increased abundance of the compound, in Kidney (PMID 35189178)
- [colistinmethanesulfonic acid affects sphingosine metabolic process] which results in increased abundance of the compound, in Liver (PMID 35189178)
- [Selenium deficiency affects sphingosine metabolic process] which results in decreased abundance of the compound, in Heart (PMID 38796086)

Compound: Sphingosine (MeSH D013110)
